Biosynthesis of nectrisine in Thelonectria discophora

Organism: Thelonectria discophora (NCBI taxon 1053259)
Biosynthetic class: other
Locus: LC150594.1
Annotation: completeness unknown, quality questionable, entry retired (Reference sequence contains only a single gene).

Compounds
nectrisine: C5H9NO3, 131.0582 Da; SMILES C1=N[C@@H]([C@H]([C@@H]1O)O)CO

References: PMID 27565616